C3H Expression Is Crucial for Methyl Jasmonate Induction of Chicoric Acid Production by Echinacea purpurea (L.) Moench Cell Suspension Cultures
C3H Expression Is Crucial for Methyl Jasmonate Induction of Chicoric Acid Production by Echinacea purpurea (L.) Moench Cell Suspension Cultures. Laura Ravazzolo, et al. Int J Mol Sci. 2022 Oct;23(19):11179. PMC9570471, F3

Simplified biosynthetic pathway of chicoric acid. The enzymes involved in each step are reported with their acronym in bold and their encoding genes were analyzed in this study, with the only exception of HQT and CAS (between bracket). Abbr: PAL—phenylalanine ammonia-lyase; C4H—cinnamate 4-hydroxylase; C3H—p-coumarate-3-hydroxylase; 4CL—4-(hydroxyl) cinnamoyl CoA ligase; HTT—hydroxycinnamoyl-CoA: tartaric acid hydroxycinnamoyl transferase; HQT—hydroxycinnamoyl-CoA: quinate hydroxycinnamoyl transferase; CAS—chicoric acid synthase. For more detailed information see [,].
